Ligand: D-myo-Inositol 3,4,5,6-tetrakisphosphate
Organism: Homo sapiens

Receptors in cell-cell communication lists:
1. ANO1 (Anoctamin-1): listed by MEBOCOST; metabolite channel